Source: MetaCyc pathway diagram

Processes:
1. myricetin + SAM => H+ + SAH + laricitrin
   catalysed by: flavonol 3'/5'-methyltransferase; phenylpropanoid/flavonoid O-methyltransferase (needs or is activated by Mg2+, Ca2+, Zn2+, Co2+) (inhibited by Cu2+); myricetin O-methyltransferase
2. laricitrin + SAM => H+ + SAH + syringetin
   catalysed by: myricetin O-methyltransferase; phenylpropanoid/flavonoid O-methyltransferase (needs or is activated by Co2+, Mg2+, Zn2+, Ca2+) (inhibited by Cu2+); flavonol 3'/5'-methyltransferase
3. quercetagetin + SAM => patuletin + H+ + SAH
   catalysed by: phenylpropanoid/flavonoid O-methyltransferase (needs or is activated by Co2+, Mg2+, Ca2+, Zn2+) (inhibited by Cu2+); flavonol 6-O-methyltransferase
4. SAM + patuletin => quercetagetin 3',6-dimethyl ether + SAH + H+
   catalysed by: phenylpropanoid/flavonoid O-methyltransferase (needs or is activated by Co2+, Mg2+, Zn2+, Ca2+) (inhibited by Cu2+)
5. gossypetin + SAM => H+ + SAH + 3,3',4',5,7-pentahydroxy-8-methoxyflavone
   catalysed by: phenylpropanoid/flavonoid O-methyltransferase (needs or is activated by Co2+, Mg2+, Zn2+, Ca2+) (inhibited by Cu2+); 8-hydroxyflavonol 8-O-methyltransferase (needs or is activated by Mg2+) (inhibited by EDTA)
6. 3,3',4',5,7-pentahydroxy-8-methoxyflavone + SAM => SAH + gossypetin 3',8-dimethyl ether + H+
   catalysed by: phenylpropanoid/flavonoid O-methyltransferase (needs or is activated by Co2+, Mg2+, Zn2+, Ca2+) (inhibited by Cu2+)
7. quercetin + SAM => isorhamnetin + SAH + H+
   catalysed by: flavonol 3'-O-methyltransferase; phenylpropanoid/flavonoid O-methyltransferase (needs or is activated by Mg2+, Co2+, Zn2+, Ca2+) (inhibited by Cu2+); AT4G26220; phenylpropanoid/flavonoid 3'-O-methyltransferase; flavonol 3'/5'-methyltransferase; COMT (inhibited by p-chloromercuribenzoate, Ni2+)
8. SAM + trans-caffeate => H+ + ferulate + SAH
   catalysed by: caffeate 3-O-methyltransferase; phenylpropanoid/flavonoid O-methyltransferase (needs or is activated by Co2+, Mg2+, Zn2+, Ca2+) (inhibited by Cu2+); caffeate O-methyltransferase; COMT; furaneol O-methyltransferase
9. SAM + 1-O-caffeoyl-β-D-glucose => H+ + 1-O-feruloyl-β-D-glucose + SAH
   catalysed by: phenylpropanoid/flavonoid O-methyltransferase (needs or is activated by Mg2+, Co2+, Zn2+, Ca2+) (inhibited by Cu2+)
10. SAM + trans-caffeoyl-CoA => feruloyl-CoA + SAH + H+
   catalysed by: caffeoyl-CoA O-methyltransferase; caffeoyl-CoA 3-O methyltransferase; COMT; AT4G26220; phenylpropanoid/flavonoid O-methyltransferase (needs or is activated by Ca2+, Mg2+, Co2+, Zn2+) (inhibited by Cu2+); caffeoyl-CoA O-methyltransferase [multifunctional]

Pathway name: phenylpropanoids methylation (ice plant)

Identifier: PWY-7498
